Equation: coenzyme B + coenzyme M + fumarate = coenzyme M-coenzyme B heterodisulfide + succinate
Left side:
- coenzyme B [coenzyme B(3−)]: CHEBI:58596; formula C11H19NO7PS, charge -3; SMILES C[C@@H](OP(=O)([O-])[O-])[C@H](NC(=O)CCCCCCS)C(=O)[O-]
- coenzyme M [coenzyme M(1−)]: CHEBI:58319; formula C2H5O3S2, charge -1; SMILES O=S(=O)([O-])CCS
- fumarate [fumarate(2−)]: CHEBI:29806; formula C4H2O4, charge -2; SMILES O=C([O-])/C=C/C(=O)[O-]
Right side:
- coenzyme M-coenzyme B heterodisulfide [CoM-S-S-CoB(4−)]: CHEBI:58411; formula C13H22NO10PS3, charge -4; SMILES C[C@@H](OP(=O)([O-])[O-])[C@H](NC(=O)CCCCCCSSCCS(=O)(=O)[O-])C(=O)[O-]
- succinate [succinate(2−)]: CHEBI:30031; formula C4H4O4, charge -2; SMILES O=C([O-])CCC(=O)[O-]
Reaction SMILES (left to right): C[C@@H](OP(=O)([O-])[O-])[C@H](NC(=O)CCCCCCS)C(=O)[O-].O=S(=O)([O-])CCS.O=C([O-])/C=C/C(=O)[O-]>>C[C@@H](OP(=O)([O-])[O-])[C@H](NC(=O)CCCCCCSSCCS(=O)(=O)[O-])C(=O)[O-].O=C([O-])CCC(=O)[O-]
Status: approved, chemically balanced.

Enzymes curated in Swiss-Prot (2 proteins, 1 organisms):
- Methanothermobacter marburgensis (strain ATCC BAA-927 / DSM 2133 / JCM 14651 / NBRC 100331 / OCM 82 / Marburg) (Methanobacterium thermoautotrophicum): tfrA (D9PU00; experimental; PMID:9578488); tfrB (D9PUX5; experimental; PMID:9578488)

Literature: PMID:2499256, PMID:9578488

Enzyme classification: EC 1.3.4.1, fumarate reductase (CoM/CoB)
Cross-references: KEGG R10660; MetaCyc RXN-15295
Rhea entry RHEA:40235.
